Curated chemical-gene interactions, Comparative Toxicogenomics Database
Organism: Drosophila melanogaster

The compound results in increased expression of mRNA:
- GstD1, GstE9, Keap1 (PMID 27233051)

Interactions in context:
- the compound promotes the reaction [(+)-JQ1 compound results in increased expression of GCLC mRNA] (PMID 27233051)
- (+)-JQ1 compound promotes the reaction [the compound results in increased expression of GSTD1 mRNA] (PMID 27233051)
- the compound promotes the reaction [(+)-JQ1 compound results in increased expression of GSTD1 mRNA] (PMID 27233051)
- (+)-JQ1 compound promotes the reaction [the compound results in increased expression of GSTE9 mRNA] (PMID 27233051)
- the compound promotes the reaction [(+)-JQ1 compound results in increased expression of GSTE9 mRNA] (PMID 27233051)
- (+)-JQ1 compound promotes the reaction [the compound results in increased expression of KEAP1 mRNA] (PMID 27233051)
- the compound promotes the reaction [(+)-JQ1 compound results in increased expression of KEAP1 mRNA] (PMID 27233051)

Compound: oltipraz (MeSH C026209)
